EC 1.8.98.3: sulfite reductase (coenzyme F420)

Reaction catalysed:
- 3 oxidized coenzyme F420-(gamma-L-Glu)(n) + hydrogen sulfide + 3 H2O + 2 H(+) = 3 reduced coenzyme F420-(gamma-L-Glu)(n) + sulfite
Other names: coenzyme F420-dependent sulfite reductase
Comments:
- The enzyme, isolated from the archaeon Methanocaldococcus jannaschii, is involved in sulfite detoxification and assimilation.
Class: Oxidoreductases (EC 1.-.-.-) > Acting on a sulfur group of donors (EC 1.8.-.-) > With other, known, acceptors (EC 1.8.98.-)
Rhea reactions: 3 oxidized coenzyme F420-(gamma-L-Glu)(n) + hydrogen sulfide + 3 H2O + 2 H(+) = 3 reduced coenzyme F420-(gamma-L-Glu)(n) + sulfite (RHEA:42808)
Cofactors recorded on its proteins: [4Fe-4S] cluster (1), siroheme (1)

Swiss-Prot proteins (1 in 1 organisms):
- Methanocaldococcus jannaschii (strain ATCC 43067 / DSM 2661 / JAL-1 / JCM 10045 / NBRC 100440) (Methanococcus jannaschii): fsr (Q58280)
